Pathway figure: Engineered 2,3-BD synthesis pathway in this work
Paper: Production of (2R, 3R)-2,3-butanediol using engineered Pichia pastoris: strain construction, characterization and fermentation. Zhiliang Yang, et al. Biotechnol Biofuels. 2018;11:35. PMC5808657, F1
Automatic matches of the figure's words to Homo sapiens gene names (unchecked): IGFALS, BDH1

Caption: Engineered 2,3-BD synthesis pathway in this work. The 2,3-BD synthesis pathway was indicated by bold arrows
